Organism: Homo sapiens

Ligands in cell-cell communication lists:
COPA (Coatomer subunit alpha): listed by Qiao 2014

Receptor: PHB2
Protein name: Prohibitin-2